Pathway figure: Scheme of the unfolded protein response (UPR)
Paper: Unfolded protein response in brain ischemia: A timely update. Wei Yang, et al. J Cereb Blood Flow Metab. 2016 Dec;36(12):2044-2050. PMC5363674, F1
Automatic matches of the figure's words to Homo sapiens gene names (unchecked): ATF6, XBP1, EIF2A, ATF4

Caption: Scheme of the unfolded protein response (UPR). UPR has three response branches controlled by stress sensor proteins in the ER membrane, the ATF6, the inositol-requiring enzyme-1 (IRE1), and the protein kinase RNA-like ER kinase (PERK). Activated ATF6 translocates to the Golgi where it is cleaved by proteases to the short form (sATF6) that translocates to the nucleus and activates expression of sATF6 target genes coding for ER chaperons, and proteins involved in ER-associated degradation (ERAD) and autophagy. ER stress turns IRE1 into an endonuclease that cleaves X-box binding protein-1 (Xbp1) mRNA. IRE1-induced splicing of Xbp1 mRNA triggers a frame-shift of the coding region, and formation of a new 54-kDa protein, XBP1s. XBP1s is a transcription factor that regulates expression of genes coding for ER chaperones, proteins involved in ERAD and in the hexosamine biosynthetic pathway that activates O-linked β-N-acetylglucosamine modification of proteins (O-GlcNAcylation). Activated PERK is turned into a kinase that phosphorylates eIF2α and thereby blocks the initiation process of translation. This promotes translation of Atf4 mRNA into the ATF4 protein, a transcription factor that activates expression of genes coding for pro-apoptosis protein including CHOP.
